Pathway figure: Impact of high dietary protein on lipid metabolism in porcine adipose tissue at body weight 60 kg
Paper: Impact of dietary protein on lipid metabolism-related gene expression in porcine adipose tissue. Sumei Zhao, et al. Nutr Metab (Lond). 2010;7:6-6. PMC2827416, F5
Candidate Homo sapiens genes, from OCR of the figure and alias matching: TG, LPL, FAS

Caption: Impact of high dietary protein on lipid metabolism in porcine adipose tissue at body weight 60 kg. ↑: up-regulation of gene expression or increased concentration of metabolite. ↓: down-regulation of gene expression or enzyme activity or decreased concentration of metabolite. +: enhanced metabolic pathway; -: diminished metabolic pathway.
